Pathway: UMP biosynthesis via salvage pathway
Organism: Macaca fascicularis (Crab-eating macaque) (Cynomolgus monkey)

Class: Pyrimidine metabolism

Sub-pathway: UMP from uridine
Step 1 of 1: Uridine-cytidine kinase 1, gene UCK1, UniProt Q4R4K2, EC 2.7.1.48
  uridine + ATP = UMP + ADP + H(+) [RHEA:16825]
  cytidine + ATP = CMP + ADP + H(+) [RHEA:24674]
  Function: Phosphorylates uridine and cytidine to uridine monophosphate and cytidine monophosphate. Does not phosphorylate deoxyribonucleosides or purine ribonucleosides. Can use ATP or GTP as a phosphate donor.
  Evidence for the pathway: by similarity
